MNXR196918: reaction in the MetaNetX namespace

Reaction: Protoporphyrin + 6 e(-) = protoporphyrinogen IX
Not balanced or not checked.
Compounds:
- Protoporphyrin (MNXM1364477; seedM:cpd01476), C34H32N4O4, charge -2, SMILES C=CC1=C2/C=C3NC(=C\C4=N/C(=C\C5=N/C(=C\C(=C1C)N2)C(C)=C5CCC(=O)[O-])C(CCC(=O)[O-])=C4C)\C(C=C)=C\3C
- e(-) (MNXM861; chebi:10545)
- protoporphyrinogen IX (MNXM351; chebi:57307), C34H38N4O4, charge -2, SMILES C=CC1=C2CC3=C(C)C(C=C)=C(CC4=C(C)C(CCC(=O)[O-])=C(CC5=C(CCC(=O)[O-])C(C)=C(CC(=C1C)N2)N5)N4)N3

The same reaction in each source database:
- ModelSEED rxn40804: 6 H+ + Protoporphyrin + 6 e- = ProtoporphyrinogenIX
